# Solute carrier family 22 member 6 (gene SLC22A6, UniProt Q9TSY7, HMDBP12182); also called Organic anion transporter 1, Renal organic anion transporter 1, rbROAT1

Organism: Oryctolagus cuniculus
Specific function: Involved in the renal elimination of endogenous and exogenous organic anions. Functions as organic anion exchanger when the uptake of one molecule of organic anion is coupled with an efflux of one molecule of endogenous dicarboxylic acid (glutarate, ketoglutarate, etc). Mediates the sodium-independent uptake of cidofovir, adefovir, 9-(2-phosphonylmethoxyethyl) guanine (PMEG), 9-(2-phosphonylmethoxyethyl) diaminopurine (PMEDAP), ochratoxin (OTA), acyclovir (ACV), 3'-azido-3-'deoxythymidine (AZT), cimetidine (CMD), 2,4-dichloro-phenoxyacetate (2,4-D), hippurate (HA), indoleacetate (IA), indoxyl sulfate (IS), 3-carboxy-4-methyl-5-propyl-2-furanpropionate (CMPF) and edaravone sulfate (By similarity). Mediates the sodium-independent uptake of p-aminohippurate (PAH) and 2,3-dimercapto-1-propanesulfonic acid (DMPS). PAH uptake is inhibited by p-chloromercuribenzenesulphonate (PCMBS), diethyl pyrocarbonate (DEPC), indomethacin, sulindac, diclofenac, carprofen, okadaic acid, furosemide, steviol, phorbol 12-myristate 13-acetate (PMA), calcium ionophore A23187, benzylpenicillin, bumetamide, losartan, probenecid, phenol red and glutarate (By similarity). PAH uptake is inhibited by benzothiazolylcysteine (BTC), S-chlorotrifluoroethylcysteine (CTFC), cysteine S-conjugates S-dichlorovinylcysteine (DCVC), urate, alpha-ketoglutarate and probenecid.
Domains: Sugar_tr (PF00083)

## Associated metabolites
Phorbol 12-myristate 13-acetate; 2,3-Dimercapto-1-propanesulfonic acid; Edaravone; Calcium ionophore

## Gene Ontology
Cellular component: plasma membrane; integral to membrane
Molecular function: transmembrane transporter activity

## References
PMID 12538807, PMID 12391276